# 2'-Deoxy-5-hydroxymethylcytidine-5'-diphosphate
KEGG compound C11038

## Properties
Formula: C10H17N3O11P2
Exact mass: 417.0338
Mol weight: 417.20

## Reactions
2'-Deoxy-5-hydroxymethylcytidine-5'-diphosphate + ATP <=> 2'-Deoxy-5-hydroxymethylcytidine-5'-triphosphate + ADP (R00139, EC 2.7.4.6)
2'-Deoxy-5-hydroxymethylcytidine-5'-diphosphate + ADP <=> 5-Hydroxymethyldeoxycytidylate + ATP (R00140, EC 2.7.4.12)

## Pathways
Pyrimidine metabolism (map00240)

## Cross-references
PubChem: 13221
NIKKAJI: J2.787.088K
